# Deleted entry
EC 3.1.3.13
Class: Hydrolases > Acting on ester bonds > Phosphoric-monoester hydrolases

Comment
  Deleted entry: bisphosphoglycerate phosphatase. Recent studies have shown that this is a partial activity of EC 5.4.2.11, phosphoglycerate mutase (2,3-diphosphoglycerate-dependent)

History
  EC 3.1.3.13 created 1961, deleted 2016
